BMX
Organism: Homo sapiens
Identifier: P51813
Protein name: Cytoplasmic tyrosine-protein kinase BMX

Regulation collected from pathway and interaction resources:
BMX (Cytoplasmic tyrosine-protein kinase BMX) acts on BMX [HINT, InnateDB, dbPTM, iPTMnet; PMID 18025155, 21883956, 10688651, 12573241]
SRC (Proto-oncogene tyrosine-protein kinase Src) activates BMX [BEL-Large-Corpus, HPRD, NetworKIN, PhosphoPoint, PhosphoSite, SIGNOR, SPIKE, Wang, dbPTM, iPTMnet, phosphoELM; PMID 10688651, 17570479, 27601470, 16189514]
CASP3 (Caspase-3) acts on BMX [HPRD, HPRD-phos, SPIKE; PMID 11278797, 16189514]
PIM1 (Serine/threonine-protein kinase pim-1) acts on BMX [PhosphoPoint, SPIKE; PMID 16186805, 17145710]
PTK2 (Focal adhesion kinase 1) activates BMX [HPRD, PhosphoPoint, PhosphoSite, SPIKE, Wang, iPTMnet, phosphoELM; PMID 11331870, 16189514]
BTK (Tyrosine-protein kinase BTK) activates BMX [HPRD, PhosphoNetworks, PhosphoPoint, PhosphoSite, SIGNOR, Wang, iPTMnet, phosphoELM; PMID 12573241]
EGFR (Epidermal growth factor receptor) acts on BMX [DOMINO, PhosphoPoint, SPIKE; PMID 16273093]
ERBB2 (Receptor tyrosine-protein kinase erbB-2) acts on BMX [DOMINO, PhosphoPoint, SPIKE; PMID 16273093]
ITK (Tyrosine-protein kinase ITK/TSK) activates BMX [HPRD, PhosphoPoint, PhosphoSite, SIGNOR, iPTMnet, phosphoELM; PMID 12573241]
KDR (Vascular endothelial growth factor receptor 2) acts on BMX [HPRD, PhosphoPoint; PMID 14532277]
PAK1 (Serine/threonine-protein kinase PAK 1) acts on BMX [HPRD, PhosphoPoint; PMID 11382770]
PTPRG (Receptor-type tyrosine-protein phosphatase gamma) inhibits BMX [SIGNOR; PMID 25624455]
TEC (Tyrosine-protein kinase Tec) activates BMX [HPRD, PhosphoPoint, PhosphoSite, SIGNOR, iPTMnet, phosphoELM; PMID 12573241]
Signalling regulators without a cited paper, each activates BMX: AKT1, ANGPT1, BMPR1A, CAMK2D, CSNK1D, FYN, GRK5, HIPK1, MAPK3, PDPK1, PLK1, PRKCI, RPS6KA5, TEK, TGFBR2, TYRO3, YES1 [Wang]; DYRK4, FGFR4 [PhosphoNetworks, Wang]
hsa-miR-218 targets the mRNA of BMX [miRTarBase; PMID 31477834]
71748056 inhibits BMX [SIGNOR; PMID 24556163]
Small molecules without a cited paper, each acts on BMX: 24821094 [CancerDrugsDB]
Dephosphorylation at Tyr40 by PTPRG [SIGNOR; PMID 25624455]
Phosphorylation at Tyr40 by PTPRG [SIGNOR; PMID 25624455]; PTK2 [HPRD, KEA, PhosphoSite, phosphoELM; PMID 11331870]
Phosphorylation at Tyr216 by BTK [HPRD, KEA, PhosphoNetworks, PhosphoSite, SIGNOR, phosphoELM; PMID 12573241]; TEC [HPRD, KEA, PhosphoSite, SIGNOR, phosphoELM; PMID 12573241]; ITK [HPRD, KEA, PhosphoSite, SIGNOR, phosphoELM; PMID 12573241]
Phosphorylation at Tyr224 by BTK [HPRD, KEA, PhosphoNetworks, SIGNOR, phosphoELM; PMID 12573241]; TEC [HPRD, KEA, SIGNOR, phosphoELM; PMID 12573241]; ITK [HPRD, KEA, SIGNOR, phosphoELM; PMID 12573241]
Cleavage at Asp242 by CASP3 [HPRD; PMID 11278797]
Phosphorylation at Tyr566 by SRC [BEL-Large-Corpus, HPRD, KEA, PhosphoSite, SIGNOR, dbPTM, phosphoELM; PMID 10688651, 17570479]

Intercellular roles and location: intracellular, receptor
NetPath pathways: Interleukin-3 (IL-3); Interleukin-6 (IL-6)